Regulon: FabT regulon
Organism: Streptococcus pyogenes M1 GAS
Source: RegPrecise 3
Regulator type: Transcription factor
Regulation mode: repressor
Size: 13 genes in 3 operons
Method: comparative genomics reconstruction; positions are relative to the first gene's start codon
Biological process: Fatty acid biosynthesis
Effector: Long-chain acyl-ACP
Regulator family: MarR
Regulator locus tag: SPy1755
Regulog: FabT - Streptococcaceae

Regulated operons:
Operon fabK-fabD-fabG-fabF-accB-fabZ-accC-accD-accA
  Sites: CTTTTGATATTCAAATT at -284 (score 5); AGTTTGATTATCAAATT at -46 (score 6.2)
  fabK (SPy1751): Enoyl-[acyl-carrier-protein] reductase [FMN] (EC 1.3.1.9)
  fabD (SPy1750): Malonyl CoA-acyl carrier protein transacylase (EC 2.3.1.39)
  fabG (SPy1749): 3-oxoacyl-[acyl-carrier protein] reductase (EC 1.1.1.100)
  fabF (SPy1748): 3-oxoacyl-[acyl-carrier-protein] synthase, KASII (EC 2.3.1.41)
  accB (SPy1747): Biotin carboxyl carrier protein of acetyl-CoA carboxylase (EC 6.4.1.2)
  fabZ (SPy1746): (3R)-hydroxymyristoyl-[acyl carrier protein] dehydratase (EC 4.2.1.-)
  accC (SPy1745): Biotin carboxylase of acetyl-CoA carboxylase (EC 6.3.4.14)
  accD (SPy1744): Acetyl-coenzyme A carboxyl transferase beta chain (EC 6.4.1.2)
  accA (SPy1743): Acetyl-coenzyme A carboxyl transferase alpha chain (EC 6.4.1.2)
Operon fabM
  Site: GATTTGATTATCAAATG at -72 (score 5.7)
  fabM (SPy1758): enoyl-CoA hydratase
Operon fabT-fabH-acpP
  Site: AATTTGATTGTCAAAGT at -38 (score 6.3)
  fabT (SPy1755): Fatty acid biosynthesis transcriptional regulator FabT, MarR family
  fabH (SPy1754): 3-oxoacyl-[acyl-carrier-protein] synthase, KASIII (EC 2.3.1.41)
  acpP (SPy1753): Acyl carrier protein
